Possible Homo sapiens genes, matched automatically to the figure's text: VEGFA, ANAPC2, ANAPC4, BCL2L11, PML, DDIT3, SCD

Caption: The possible mechanisms by which VEGFA/PI3K/Akt is involved in IMN
Paper: VEGFA promotes the occurrence of PLA2R-associated idiopathic membranous nephropathy by angiogenesis via the PI3K/AKT signalling pathway. Ben Ke, et al. BMC Nephrol. 2022;23:313. PMC9482157, F9
Pathway figure: VEGFA promotes the occurrence of PLA2R-associated idiopathic membranous nephropathy by angiogenesis via the PI3K/AKT signalling pathway
